Organism: Homo sapiens
Source: OmniPath curated transcription factor targets

Targets, with the resources that list them (11):
- APOA1 (apolipoprotein A1): CollecTRI, DoRothEA, DoRothEA-A, HTRI, HTRIdb, TRRUST; PMID 14659877
- CAV1 (caveolin 1): CollecTRI, DoRothEA, ExTRI, TRRUST; PMID 21514437
- CYP11A1 (cytochrome P450 family 11 subfamily A member 1): CollecTRI, DoRothEA, ExTRI, GEREDB, SIGNOR, TRRUST; PMID 15284005
- CYP17A1 (cytochrome P450 family 17 subfamily A member 1): CollecTRI, DoRothEA, DoRothEA-A, ExTRI, GEREDB, NFIRegulomeDB, PAZAR, SIGNOR, TRRUST; PMID 14988427, 15284005, 18832096, 19007851, 19497978
- DAB2 (DAB adaptor protein 2): CollecTRI, DoRothEA, ExTRI, GEREDB, TRRUST; PMID 10779506, 16024609
- DKK1 (dickkopf Wnt signaling pathway inhibitor 1): CollecTRI, DoRothEA, ExTRI, TRRUST; PMID 17068183, 21811562
- HNF4A (hepatocyte nuclear factor 4 alpha): CollecTRI, DoRothEA, ExTRI, GEREDB, PAZAR, TFactS; PMID 11585914, 9832509
- LCT (lactase): CollecTRI, PAZAR, TFactS; PMID 16301215
- PLAU (plasminogen activator, urokinase): CollecTRI, DoRothEA, ExTRI, GEREDB, NTNU.Curated, TRRUST; PMID 15231498, 21076612
- SULT2A1 (sulfotransferase family 2A member 1): CollecTRI, DoRothEA, ExTRI, TRRUST; PMID 15388788, 19497978
- VWF (von Willebrand factor): CollecTRI, DoRothEA, ExTRI, NTNU.Curated, TRRUST; PMID 12511565

Transcription factor: GATA6 (GATA binding protein 6)
